(3S)-3-hydroxycyclohexane-1-carbonyl-CoA (cpd38589) in ModelSEED biochemistry

formula C28H42N7O18P3S, charge -4; SMILES CC(C)(COP(=O)([O-])OP(=O)([O-])OC[C@H]1O[C@@H](n2cnc3c(N)ncnc32)[C@H](O)[C@@H]1OP(=O)([O-])[O-])[C@@H](O)C(=O)NCCC(=O)NCCSC(=O)C1CCC[C@H](O)C1; InChIKey NTWSKNYLVQNJHE-ICVJBFRHSA-J

MetaCyc CPD-22108; ChEBI 144831

Consumed in:
- NADP + (3S)-3-hydroxycyclohexane-1-carbonyl-CoA <=> NADPH + H+ + (5S)-5-hydroxycyclohex-1-ene-1-carbonyl-CoA (rxn55085)
- (3S)-3-hydroxycyclohexane-1-carbonyl-CoA => H2O + cyclohex-2-ene-1-carbonyl-CoA (rxn60187)